ycbC to ycbJ operon
Bacillus subtilis 168, SubtiWiki

Genes in order:
1. ycbC (BSU_02460): 5-dehydro-4-deoxyglucarate dehydratase
2. ycbD (BSU_02470): NADP+-dependent alpha-ketoglutaric semialdehyde dehydrogenase
3. ycbE (BSU_02480): galactarate/glucarate transporter in (proton symport)
4. ycbF (BSU_02490): glucarate dehydratase
5. ycbG (BSU_02500): transcription regulator (GntR family)
6. ycbH (BSU_02510): galactarate dehydratase
7. ycbJ (BSU_02520): unknown

Repressed by: abrB, ycbG
